L-Leucyl-L-lysyl-protein
KEGG compound C21387
Also called: N-Terminal L-leucyl-L-lysyl-[protein]

[Properties]
  Formula: C14H27N4O4R(C2H2NOR)n

[Reactions]
  L-Leucyl-tRNA + L-Lysyl-protein <=> tRNA(Leu) + L-Leucyl-L-lysyl-protein (R11443, EC 2.3.2.6)

[Comment]
  Generic compound in reaction hierarchy

[Cross-references]
  PubChem: 328082930
